VanR - Caulobacterales
Caulobacterales, RegPrecise 3

Biological process: Vanillate utilization
Effector: Vanillate
Regulator family: GntR/Others
Regulator type: Transcription factor
Regulation mode: repressor
Genomes: Caulobacter crescentus CB15 (3 genes); Caulobacter sp. K31 (3 genes); Caulobacter segnis ATCC 21756 (3 genes)
Most common sites: ATTGGATCCAAT, ATTGTATACAAT

Regulated gene orthologs, most conserved first:
- vanA (Vanillate O-demethylase oxygenase subunit (EC 1.14.13.82)): 3 of 3 genomes (CC2393, Caul_1137, Cseg_2340)
- vanB (Vanillate O-demethylase oxidoreductase (EC 1.14.13.-)): 3 of 3 genomes (CC2394, Caul_1139, Cseg_2341)
- vanR (Transcriptional regulator for ferulate or vanillate catabolism, GntR family): 3 of 3 genomes (CC2392, Caul_1138, Cseg_2339)
